rhto: Various types of N-glycan biosynthesis
Organism: Rhodotorula toruloides
2 reactions and 5 genes.

reaction | equation | compartment | EC | gene rule | PMID
alpha 1,2-mannosyltransferase | beta-D-mannosyldiacetylchitobiosyldiphosphodolichol + GDP-alpha-D-mannose -> alpha-D-mannosyl-beta-D-mannosyldiacetylchitobiosyldiphosphodolichol + GDP + H+ | Golgi | 2.4.1.- | RHTO_03188 or RHTO_03276 or RHTO_03439 or RHTO_03938 | -
beta-1,4 mannosyltransferase | GDP-alpha-D-mannose + N,N'-diacetylchitobiosyldiphosphodolichol -> beta-D-mannosyldiacetylchitobiosyldiphosphodolichol + GDP | cytoplasm | 2.4.1.142 | RHTO_08101 | -

Genes: RHTO_03188, RHTO_03276, RHTO_03439, RHTO_03938, RHTO_08101